SLC5A5: pathway-derived functional interactions
Reactome functional interaction network. Organism: Homo sapiens.

- SLC5A5 is acted on by [expression control] CREB1.